dnai4 (ZFIN:ZDB-GENE-050522-322)
Organism: Danio rerio
Type: Gene Ontology causal activity model

Annotated activities:
- dnai4 acts causally upstream of or within cilium movement [mutant phenotype: PMID 30060180]